MNXR157719: Galactolipid galactosyltransferase(18:1(9Z)/16:3(6Z,9Z,12Z))

Reaction: 1,2-Diacyl-sn-glycerol(20:5(5Z,8Z,11Z,14Z,17Z)/16:2(9Z,12Z)) (MNXM1091565) + Digalactosyl-diacylglycerol(18:1(9Z)/16:3(6Z,9Z,12Z)) (MNXM1092842) = 1,2-Diacyl-3-O-galactosyl-sn-glycerol(18:1(9Z)/16:3(6Z,9Z,12Z)) (MNXM1093375) + 1,2-Diacyl-3-O-galactosyl-sn-glycerol(20:5(5Z,8Z,11Z,14Z,17Z)/16:2(9Z,12Z)) (MNXM1093379)
Not balanced or not checked.

The same reaction in each source database:
- BiGG GGGT_OLE_HDTE_12_h (Galactolipid galactosyltransferase(18:1(9Z)/16:3(6Z,9Z,12Z))): Digalactosyl-diacylglycerol(18:1(9Z)/16:3(6Z,9Z,12Z)) + 1,2-Diacyl-sn-glycerol(20:5(5Z,8Z,11Z,14Z,17Z)/16:2(9Z,12Z)) = 1,2-Diacyl-3-O-galactosyl-sn-glycerol(20:5(5Z,8Z,11Z,14Z,17Z)/16:2(9Z,12Z)) + 1,2-Diacyl-3-O-galactosyl-sn-glycerol(18:1(9Z)/16:3(6Z,9Z,12Z))
